Curated model of A. baumannii ATCC 19606 (BioModels MODEL2406250008): LAT transport
Organism: Acinetobacter baumannii ATCC 19606 = CIP 70.34 = JCM 6841
1 reaction and 2 genes.

1. (S)-Lactate:proton symporter
   External (S)-Lactate [extracellular] + External H+ [extracellular] <-> (S)-Lactate [cytoplasm] + H+ [cytoplasm]
   Genes: PROKKA_03730 or PROKKA_01037